EC 2.7.7.46: gentamicin 2''-nucleotidyltransferase (BRENDA)
Reaction: nucleoside triphosphate + gentamicin = diphosphate + 2''-nucleotidylgentamicin
Class: Transferases > Transferring phosphorus-containing groups > Nucleotidyltransferases
Synonyms: AAD 2'', aminoglycoside adenylyltransferase, aminoglycoside nucleotidyltransferase 2''-I, ANT(2'')-I, ANT2'', gentamicin 2''-adenylyltransferase, gentamicin nucleotidyltransferase

Protein:
- Pseudomonas aeruginosa, Escherichia coli, Escherichia coli JR66/W677, Escherichia coli W677/pMY10 [Angelatou 1982, Van Pelt 1984, Yagisawa 1971, Naganawa 1971, Gates 1988a, Gates 1988b, Van Pelt 1990, Ekman 2001]
- aadB (P0AE05); Klebsiella pneumoniae [Bacot-Davis 2017]
- B0VCJ4; Acinetobacter baumannii, Acinetobacter baumannii AB5075 [Anderson 2018]

Natural substrates and products:
- ATP + gentamicin A <=> diphosphate + 2''-adenylylgentamicin A (gentamicin A, C1, C1a, or C2 can act as acceptors, dATP, CTP, ITP or GTP can act as donors); Pseudomonas aeruginosa [Angelatou 1982]
- nucleoside triphosphate + gentamicin -> diphosphate + 2''-nucleotidylgentamicin; Acinetobacter baumannii, Acinetobacter baumannii AB5075 [Anderson 2018]

Substrates and products:
- amikacin, neomycin, lividomycin and butirosin A and B are no substrates; Pseudomonas aeruginosa [Angelatou 1982]
- adenosine 5'-mono-O-phosphorothiolate + tobramycin <=> diphosphate + 2''-(adenosine-5'-thiophosphoryl)-tobramycin; Escherichia coli [Van Pelt 1990]
- ATP + dibekacin <=> diphosphate + 2''-adenylyldibekacin; Pseudomonas aeruginosa [Angelatou 1982]
- ATP + dideoxykanamycin B <=> diphosphate + 3',4'-dideoxykanamycin B-2''-adenylate (adenylates the 2-hydroxyl group of the 3-amino-3-deoxy-D-glucose moiety; product: 3',4'-dideoxykanamycin B-2''-adenylate); Escherichia coli, Escherichia coli JR66/W677 [Yagisawa 1971, Naganawa 1971]
- ATP + gentamicin -> diphosphate + 2''-adenylylgentamicin; Acinetobacter baumannii, Acinetobacter baumannii AB5075, Klebsiella pneumoniae [Anderson 2018, Bacot-Davis 2017]
- ATP + gentamicin A <=> diphosphate + 2''-adenylylgentamicin A (gentamicin A, C1 and C1a, MgATP2-, MgdATP2- and MgdGTP2- can act as donors); Escherichia coli, Escherichia coli W677/pMY10 [Gates 1988a]
- ATP + gentamicin C1 -> diphosphate + 2''-adenylylgentamicin C1 (gentamicin A, C1 and C1a, MgATP2-, MgdATP2- and MgdGTP2- can act as donors); Escherichia coli, Escherichia coli W677/pMY10 [Gates 1988a]
- ATP + gentamicin C1 -> diphosphate + 2''-adenylylgentamicin C1 (gentamicin A, C1, C1a, or C2 can act as acceptors, dATP, CTP, ITP or GTP can act as donors); Pseudomonas aeruginosa [Angelatou 1982]
- ATP + gentamicin C1a -> diphosphate + 2''-adenylylgentamicin C1a (gentamicin A, C1 and C1a, MgATP2-, MgdATP2- and MgdGTP2- can act as donors); Escherichia coli [Gates 1988a]
- ATP + gentamicin C1a -> diphosphate + 2''-adenylylgentamicin C1a (gentamicin A, C1, C1a, or C2 can act as acceptors, dATP, CTP, ITP or GTP can act as donors); Pseudomonas aeruginosa [Angelatou 1982]
- ATP + gentamicin C2 -> diphosphate + 2''-adenylylgentamicin C2 (gentamicin A, C1, C1a, or C2 can act as acceptors, dATP, CTP, ITP or GTP can act as donors); Pseudomonas aeruginosa [Angelatou 1982]
- ATP + kanamycin A -> diphosphate + 2''-adenylylkanamycin A; Klebsiella pneumoniae [Bacot-Davis 2017]
- ATP + kanamycin A <=> diphosphate + 2''-adenylylkanamycin A; Escherichia coli [Van Pelt 1990]
- ATP + kanamycin A <=> diphosphate + 2''-adenylylkanamycin A (poor substrate); Pseudomonas aeruginosa [Angelatou 1982]
- ATP + kanamycin B -> diphosphate + 2''-adenylylkanamycin B; Klebsiella pneumoniae [Bacot-Davis 2017]
- ATP + neomycin C <=> diphosphate + 2''-adenylylneomycin C; Escherichia coli, Escherichia coli W677/pMY10 [Gates 1988a]
- ATP + netilmicin C <=> diphosphate + 2''-adenylylnetilmicin C; Escherichia coli [Gates 1988b]
- ATP + sisomicin <=> diphosphate + 2''-adenylylsisomicin; Pseudomonas aeruginosa, Escherichia coli, Escherichia coli W677/pMY10 [Angelatou 1982, Gates 1988a, Gates 1988b]
- ATP + tobramycin <=> diphosphate + 2''-(adenosine-5'-phosphoryl)-tobramycin; Escherichia coli [Van Pelt 1990]
- ATP + tobramycin <=> diphosphate + 2''-adenylyltobramycin; Escherichia coli, Escherichia coli W677/pMY10 [Van Pelt 1984, Gates 1988a, Van Pelt 1990]
- ATP + tobramycin <=> diphosphate + 2''-adenylyltobramycin (poor substrate); Pseudomonas aeruginosa [Angelatou 1982]
- ATP + tobramycin A -> diphosphate + 2''-adenylyltobramycin; Klebsiella pneumoniae [Bacot-Davis 2017]
- CTP + tobramycin <=> diphosphate + 2''-cytosylyltobramycin; Escherichia coli [Van Pelt 1984]
- dATP + tobramycin <=> diphosphate + 2''-deoxyadenylyltobramycin; Escherichia coli [Van Pelt 1984]
- dCTP + tobramycin <=> diphosphate + 2''-deoxycytosylyltobramycin; Escherichia coli [Van Pelt 1984]
- dGTP + tobramycin <=> diphosphate + 2''-deoxyguanosylyltobramycin; Escherichia coli [Van Pelt 1984]
- dTTP + tobramycin <=> diphosphate + 2''-deoxythymidylyltobramycin; Escherichia coli [Van Pelt 1984]
- GTP + tobramycin <=> diphosphate + 2''-guanosylyltobramycin; Escherichia coli [Van Pelt 1984]

Metals and ions:
- K+ and Na+ have almost no effect, NH4+ has a low enhancing effect; Pseudomonas aeruginosa [Angelatou 1982]
- Ca2+ (shows enzymatic activity only in presence of cations, optimal concentration 1.0 mM); Pseudomonas aeruginosa [Angelatou 1982]
- Mg2+; Escherichia coli [Van Pelt 1984, Yagisawa 1971]
- Mg2+ (100 mM used in assay conditions); Klebsiella pneumoniae [Bacot-Davis 2017]
- Mg2+ (shows enzymatic activity only in presence of cations, optimal concentration 2.0 mM); Pseudomonas aeruginosa [Angelatou 1982]

Inhibitors (-):
- EDTA (above 0.5 mM); Pseudomonas aeruginosa [Angelatou 1982]
- gentamycin C1; Escherichia coli [Gates 1988b]
- MgATP2- (metal chelates being the true substrates, free nucleotides being inhibitors); Escherichia coli [Van Pelt 1984]
- MgCTP2- (metal chelates being the true substrates, free nucleotides being inhibitors); Escherichia coli [Van Pelt 1984]
- MgdATP2- (metal chelates being the true substrates, free nucleotides being inhibitors); Escherichia coli [Van Pelt 1984]
- MgdCTP2- (metal chelates being the true substrates, free nucleotides being inhibitors); Escherichia coli [Van Pelt 1984]
- MgdGTP2- (metal chelates being the true substrates, free nucleotides being inhibitors); Escherichia coli [Van Pelt 1984]
- MgdTTP2- (metal chelates being the true substrates, free nucleotides being inhibitors); Escherichia coli [Van Pelt 1984]
- MgGTP2- (metal chelates being the true substrates, free nucleotides being inhibitors); Escherichia coli [Van Pelt 1984]
- neomycin C (dead-end inhibition, uncompetitive versus MgATP2-); Escherichia coli [Gates 1988a]
- netilmicin (substrate inhibition); Escherichia coli [Gates 1988b]
- sisomicin (uncompetitive substrate inhibition); Escherichia coli [Gates 1988a, Gates 1988b]
- tobramycin (substrate inhibition, uncompetitive versus MgATP2-); Escherichia coli [Gates 1988a]

Ki:
- 0.01 mM for MgGTP2- (pH 9.0, 25°C); Escherichia coli [Van Pelt 1984]
- 0.011 mM for MgdATP2- (pH 9.0, 25°C); Escherichia coli [Van Pelt 1984]
- 0.027 mM for MgdGTP (pH 9.0, 25°C); Escherichia coli [Van Pelt 1984]
- 0.047 mM for MgdCTP (pH 9.0, 25°C); Escherichia coli [Van Pelt 1984]
- 0.145 mM for MgdTTP (pH 9.0, 25°C); Escherichia coli [Van Pelt 1984]
- 0.154 mM for sisomicin; Escherichia coli [Gates 1988b]
- 0.404 mM for MgCTP (pH 9.0, 25°C); Escherichia coli [Van Pelt 1984]
- 0.864 mM for MgATP2- (pH 9.0, 25°C); Escherichia coli [Van Pelt 1984]
- 1.84 mM for gentamycin C1; Escherichia coli [Gates 1988b]
- 5.12 mM for netilmicin; Escherichia coli [Gates 1988b]

KM:
- 0.00276 mM for tobramycin (pH 9.0, 25°C); Escherichia coli [Van Pelt 1984]
- 0.03 mM for dATP (dATP in form of MgdATP2-); Escherichia coli [Van Pelt 1984]
- 0.03 mM for dATP (pH 9.0, 25°C); Escherichia coli [Van Pelt 1984]
- 0.03 mM for dGTP (dGTP in form of MgdGTP2-); Escherichia coli [Van Pelt 1984]
- 0.03 mM for dGTP (pH 9.0, 25°C); Escherichia coli [Van Pelt 1984]
- 0.09 mM for dCTP (dCTP in form of MgdCTP2-); Escherichia coli [Van Pelt 1984]
- 0.09 mM for dCTP (pH 9.0, 25°C); Escherichia coli [Van Pelt 1984]
- 0.09 mM for dTTP (dTTP in form of MgdTTP2-); Escherichia coli [Van Pelt 1984]
- 0.09 mM for dTTP (pH 9.0, 25°C); Escherichia coli [Van Pelt 1984]
- 0.404 mM for ATP (ATP in form of MgATP2-); Escherichia coli [Van Pelt 1984]
- 0.404 mM for ATP (pH 9.0, 25°C); Escherichia coli [Van Pelt 1984]
- 2.008 mM for CTP (CTP in form of MgCTP2-); Escherichia coli [Van Pelt 1984]
- 2.008 mM for CTP (pH 9.0, 25°C); Escherichia coli [Van Pelt 1984]

Specific activity:
- 0.134 µmol/min/mg (isoform I); Escherichia coli [Van Pelt 1984]
- 0.274 µmol/min/mg (isoform II); Escherichia coli [Van Pelt 1984]

Expression:
- up-regulated (tobramycin-resistant subpopulations of Acinetobacter baumannii exhibit increased enzyme expression); Acinetobacter baumannii [Anderson 2018]

Localisation:
- cytoplasm; Escherichia coli [Yagisawa 1971]

Variants:
- D44A (the mutation causes a 4fold decrease in aminoglycoside adenylation compared to the wild type enzyme); Klebsiella pneumoniae [Bacot-Davis 2017]
- I129A (the mutation causes a 3fold decrease in aminoglycoside adenylation compared to the wild type enzyme); Klebsiella pneumoniae [Bacot-Davis 2017]
- Y135A (the mutation causes a 1.6fold decrease in aminoglycoside adenylation compared to the wild type enzyme); Klebsiella pneumoniae [Bacot-Davis 2017]

Subunits:
- monomer (1 * 31500, isoform II, SDS-PAGE); Escherichia coli [Van Pelt 1984]
- monomer (1 * 32500, isoform I, SDS-PAGE); Escherichia coli [Van Pelt 1984]

Molecular weight:
- 31500 Da (isoform II, SDS-PAGE); Escherichia coli [Van Pelt 1984]
- 32500 Da (isoform I, SDS-PAGE); Escherichia coli [Van Pelt 1984]

pH optimum:
- 7.9; Pseudomonas aeruginosa [Angelatou 1982]
- 9.5 (isoform I); Escherichia coli [Van Pelt 1984]

pH range:
- 6-9.5; Escherichia coli [Gates 1988b]
- 6.5-10; Escherichia coli [Van Pelt 1984]

pI:
- 5.7 (2 related isoforms, isoelectric focusing); Escherichia coli [Van Pelt 1984]
- 6 (2 related isoforms, isoelectric focusing); Escherichia coli [Van Pelt 1984]

Stability:
- highly unstable after purification; Pseudomonas aeruginosa [Angelatou 1982]

Storage:
- 4°C, activity remains only for a few hours; Pseudomonas aeruginosa [Angelatou 1982]

Cloning:
- ANT (2'')-Ia cloned and overexpressed in Escherichia coli BL21(DE3); Pseudomonas aeruginosa [Ekman 2001]
- expressed in Escherichia coli BL21(DE3) cells; Klebsiella pneumoniae [Bacot-Davis 2017]

Purification:
- 2 related isoforms; Escherichia coli [Van Pelt 1984]
- plasmid pPK237, purified from an E. coli K12 host RC85F-; Pseudomonas aeruginosa [Angelatou 1982]
- recombinant enzyme, purified from overexpressing E. coli BL21(DE3); Pseudomonas aeruginosa [Ekman 2001]

Application:
- medicine (application of alternative substrate diagnostic); Escherichia coli [Gates 1988a]
- medicine (gentamicin resistance, mediated by multiple resistance plasmids in different species of Enterobacteriaceae, can be a problem in hospitals); Pseudomonas aeruginosa [Angelatou 1982]
- medicine (studies should aid in the design of effective inhibitors possessing a broad range of aminoglycoside-modifying enzymes as targets); Pseudomonas aeruginosa [Ekman 2001]

Names used:
- AAD 2''; Escherichia coli [Van Pelt 1984]
- aadB; Acinetobacter baumannii [Anderson 2018]
- aadB(ant2')Ia; Acinetobacter baumannii [Anderson 2018]
- aminoglycoside adenyltransferase 2''-Ia; Klebsiella pneumoniae [Bacot-Davis 2017]
- aminoglycoside adenylyltransferase; Acinetobacter baumannii [Anderson 2018]
- aminoglycoside nucleotidyltransferase 2''-I; Escherichia coli [Gates 1988a, Gates 1988b]
- ANT(2'')-I; Escherichia coli [Gates 1988a]
- ANT(2'')-Ia; Klebsiella pneumoniae [Bacot-Davis 2017]
- ANT2''; Escherichia coli [Van Pelt 1984]

References:
[Angelatou 1982] Angelatou, F.; Litsas, S.B.; Kontomichalou, P. Purification and properties of two gentamicin-modifying enzymes, coded by a single plasmid pPK237 originating from Pseudomonas aeruginosa (1982), J. Antibiot., 35, 235-244.
[Van Pelt 1984] Van Pelt, J.E.; Northrop, D.B. Purification and properties of gentamicin nucleotidyltransferase from Escherichia coli: nucleotide specificity, pH optimum, and the separation of two electrophoretic variants (1984), Arch. Biochem. Biophys., 230, 250-263.
[Yagisawa 1971] Yagisawa, M.; Naganawa, H.; Kondo, S.; Hamada, M.; Takeuchi, T.; Umezawa, H. Adenylyldideoxykanamycin B, a product of the inactivation of dideoxykanamycin B by Escherichia coli carrying R factor (1971), J. Antibiot., 26, 911-912.
[Naganawa 1971] Naganawa, H.; Yagisawa, M.; Kondo, S.; Takeuchi, T.; Umezawa, H. The structure determination of an enzymatic inactivation product of 3',4'-dideoxykanamycin B (1971), J. Antibiot., 26, 913-914.
[Gates 1988a] Gates, C.A.; Northrop, D.B. Alternative substrate and inhibition kinetics of aminoglycoside nucleotidyltransferase 2''-I in support of a Theorell-Chance kinetic mechanism (1988), Biochemistry, 27, 3826-3833.
[Gates 1988b] Gates, C.A.; Northrop, D.B. Determination of the rate-limiting segment of aminoglycoside nucleotidyltransferase 2''-I by pH- and viscosity-dependent kinetics (1988), Biochemistry, 27, 3834-3842.
[Van Pelt 1990] Van Pelt, J.E.; Mooberry, E.S.; Frey, P.A. 1H, 13C, and 31P nuclear magnetic resonance spectral assignments for tobramycin, 2"-(adenosine-5'-phosphoryl)-tobramycin and 2"-(adenosine-5'-thiophosphoryl)-tobramycin (1990), Arch. Biochem. Biophys., 280, 284-291.
[Ekman 2001] Ekman, D.R.; DiGiammarino, E.L.; Wright, E.; Witter, E.D.; Serpersu, E.H. Cloning, overexpression, and purification of aminoglycoside antibiotic nucleotidyltransferase (2'')-Ia: conformational studies with bound substrates (2001), Biochemistry, 40, 7017-7024.
[Anderson 2018] Anderson, S.E.; Sherman, E.X.; Weiss, D.S.; Rather, P.N. Aminoglycoside heteroresistance in Acinetobacter baumannii AB5075 (2018), mSphere, 3, e00271-18 .
[Bacot-Davis 2017] Bacot-Davis, V.R.; Bassenden, A.V.; Sprules, T.; Berghuis, A.M. Effect of solvent and protein dynamics in ligand recognition and inhibition of aminoglycoside adenyltransferase 2''-Ia (2017), Protein Sci., 26, 1852-1863 .